CAMSAP family
Organism: Homo sapiens
Source: HGNC, mainclass

Members (3):
1. CAMSAP1, CAMSAP2, CAMSAP3